SCO2 (Homo sapiens): relations recorded in Comparative Toxicogenomics Database
This database curates links between chemicals and genes. Its gene-to-gene pairs are inferred by rule, often only because both genes are linked to the same chemical, so the cited papers may not show a direct effect.

SCO2 catalyses a step that precedes the step catalysed by ARF1 [PMID 21034850, 21563821, 23345593]; ATP7A [PMID 16397091, 17975309, 18779302, 18779306, 19205902, 21034850 and 2 more]; ATP7B [PMID 17975309, 18779302, 21242307, 21563821, 23345593]; CLU [PMID 21242307, 21563821, 23345593]; GLRX [PMID 21563821, 23345593, 24816595]; ITGAV [PMID 21563821, 23345593, 25594011]; NGB [PMID 19154338, 21563821, 23345593]; PSEN1 [PMID 21239495, 21563821, 23345593]; SLC11A2 [PMID 21563821, 23345593, 26067577]; SLC31A1 [PMID 11391004, 12177073, 12501239, 12872841, 14976198, 15634647 and 24 more]; SLC31A2 [PMID 17944601, 21563821, 23345593]; STX5 [PMID 21188142, 21563821, 23345593].
SCO2 changes the state of A1BG [PMID 21563821, 23345593, 23896426]; A2M [PMID 21563821, 23345593, 23896426]; ACTG1 [PMID 15359738, 21563821, 23345593]; ACY1 [PMID 15359738, 21563821, 23345593]; ADRB2 [PMID 16567806, 21563821, 23345593]; AFM [PMID 21563821, 23345593, 23896426]; AGT [PMID 21563821, 23345593, 23896426]; AHSG [PMID 21563821, 23345593, 23896426]; AKR1A1 [PMID 15359738, 21563821, 23345593]; ALB [PMID 11396981, 12434198, 14534351, 15359738, 17274600, 18393300 and 4 more]; ALDH1A1 [PMID 15359738, 21563821, 23345593]; ANXA1 [PMID 14534351, 21563821, 23345593]; ANXA4 [PMID 14534351, 15359738, 21563821, 23345593]; ANXA5 [PMID 15359738, 21563821, 23345593]; AOC1 [PMID 12072962, 21563821, 23345593]; APCS [PMID 21563821, 23345593, 23896426]; APLP1 [PMID 21563821, 23345593, 24855651]; APLP2 [PMID 11784781, 17396163, 21563821, 23345593, 24855651]; APOA1 [PMID 21563821, 23345593, 23896426]; APOA2 [PMID 21563821, 23345593, 23896426]; APOA4 [PMID 21563821, 23345593, 23896426]; APOB [PMID 21563821, 23345593, 23896426]; APOC2 [PMID 21563821, 23345593, 23896426]; APOC3 [PMID 21563821, 23345593, 23896426]; APOD [PMID 21563821, 23345593, 23896426].
SCO2 changes the state of APOE [PMID 21563821, 23345593, 23896426]; APOH [PMID 21563821, 23345593, 23896426]; APP [PMID 7913895, 11784781, 12192006, 12572668, 15699049, 16325427 and 20 more]; ATOX1 [PMID 16571664, 16873374, 21563821, 22574136, 23345593, 24056613 and 3 more]; ATP7A [PMID 10841766, 16873374, 21563821, 22577880, 23345593]; ATP7B [PMID 16571664, 16632204, 16939419, 20032459, 20799727, 21084060 and 3 more]; AZGP1 [PMID 21563821, 23345593, 23896426]; B2M [PMID 16513784, 17254602, 21563821, 23345593]; BDNF [PMID 21563821, 23135810, 23345593]; BID [PMID 21563821, 21750178, 23345593]; C1QC [PMID 21563821, 23345593, 23896426]; C1S [PMID 21563821, 23345593, 23896426]; C3 [PMID 21563821, 23345593, 23896426]; C4B [PMID 21563821, 23345593, 23896426]; C4BPA [PMID 21563821, 23345593, 23896426]; C5 [PMID 21563821, 23345593, 23896426]; C6 [PMID 21563821, 23345593, 23896426]; C8B [PMID 21563821, 23345593, 23896426]; C9 [PMID 21563821, 23345593, 23896426]; CALR [PMID 15359738, 21563821, 23345593]; CASP3 [PMID 21563821, 23345593, 23793354, 29115570]; CASP9 [PMID 21563821, 23345593, 29115570]; CCL5 [PMID 21563821, 21963154, 23345593]; CCS [PMID 15736924, 21563821, 21722094, 23345593, 25673218]; CFB [PMID 21563821, 23345593, 23896426].
SCO2 changes the state of CFH [PMID 21563821, 23345593, 23896426]; CFI [PMID 21563821, 23345593, 23896426]; CFL1 [PMID 15359738, 21563821, 23345593]; CLEC3B [PMID 21563821, 23345593, 23896426]; CLIC1 [PMID 15359738, 21563821, 23345593]; CLU [PMID 21563821, 23345593, 23896426]; CP [PMID 16842975, 17242517, 21563821, 23345593, 23896426]; CXCL8 [PMID 21563821, 22981796, 23345593]; CYB5R3 [PMID 15359738, 21563821, 23345593]; DDT [PMID 14534351, 21563821, 23345593]; EEF1A1 [PMID 14534351, 21563821, 23345593]; EIF4A1 [PMID 15359738, 21563821, 23345593]; EIF6 [PMID 14534351, 21563821, 23345593]; ENO1 [PMID 15359738, 21563821, 23345593]; F2 [PMID 21563821, 23345593, 23896426]; F8 [PMID 11513607, 21563821, 23345593]; FGF1 [PMID 16262243, 21563821, 23345593]; FN1 [PMID 21563821, 23345593, 23896426]; GAPDH [PMID 14534351, 15359738, 21563821, 23345593]; GC [PMID 21563821, 23345593, 23896426]; GLRA1 [PMID 16842826, 21563821, 23345593]; GLRX [PMID 21563821, 23345593, 24522867]; GOT1 [PMID 15359738, 21563821, 23345593]; GPI [PMID 15359738, 21563821, 23345593]; GSN [PMID 21563821, 23345593, 23896426].
SCO2 changes the state of GSR [PMID 15359738, 21563821, 23345593]; GSS [PMID 15359738, 21563821, 23345593]; H1-5 [PMID 14534351, 21563821, 23345593]; HBA1 [PMID 21563821, 23345593, 23896426]; HBA2 [PMID 21563821, 23345593, 23896426]; HBB [PMID 21563821, 23345593, 23896426]; HDGF [PMID 14534351, 15359738, 21563821, 23345593]; HEPHL1 [PMID 20685892, 21563821, 23345593]; HNRNPA2B1 [PMID 15359738, 21563821, 23345593]; HNRNPH1 [PMID 15359738, 21563821, 23345593]; HNRNPH3 [PMID 15359738, 21563821, 23345593]; HNRNPK [PMID 15359738, 21563821, 23345593]; HNRNPL [PMID 15359738, 21563821, 23345593]; HP [PMID 21563821, 23345593, 23896426]; HPR [PMID 21563821, 23345593, 23896426]; HPX [PMID 21563821, 23345593, 23896426]; HRAS [PMID 10334203, 11275476, 21563821, 23345593]; HRG [PMID 21563821, 23345593, 23896426]; HSP90AA1 [PMID 15359738, 21563821, 23345593]; HSP90B1 [PMID 14534351, 21563821, 23345593]; HSPA5 [PMID 14534351, 15359738, 21563821, 23345593]; HSPA8 [PMID 14534351, 15359738, 21563821, 23345593]; HSPD1 [PMID 14534351, 15359738, 21563821, 23345593]; HTT [PMID 17396163, 21563821, 23345593]; IAPP [PMID 21563821, 23345593, 23793354].
SCO2 changes the state of IDH3A [PMID 15359738, 21563821, 23345593]; IGFALS [PMID 21563821, 23345593, 23896426]; IGH [PMID 21563821, 23345593, 23896426]; IGHG1 [PMID 21563821, 23345593, 23896426]; IGHG4 [PMID 21563821, 23345593, 23896426]; IGHM [PMID 21563821, 23345593, 23896426]; IGKV3-20 [PMID 21563821, 23345593, 23896426]; IGL [PMID 21563821, 23345593, 23896426]; IGLV3-21 [PMID 21563821, 23345593, 23896426]; IL1B [PMID 2107032, 21563821, 23345593]; IL6 [PMID 2107032, 21563821, 23285694, 23345593]; ITIH1 [PMID 21563821, 23345593, 23896426]; ITIH2 [PMID 21563821, 23345593, 23896426]; ITIH4 [PMID 21563821, 23345593, 23896426]; KLRB1 [PMID 21429825, 21563821, 23345593]; KNG1 [PMID 21563821, 23345593, 23896426]; KRT1 [PMID 21563821, 23345593, 23896426]; KRT10 [PMID 21563821, 23345593, 23896426]; KRT2 [PMID 21563821, 23345593, 23896426]; KRT8 [PMID 14534351, 21563821, 23345593]; KRT9 [PMID 21563821, 23345593, 23896426]; LATS1 [PMID 21563821, 23345593, 35027733]; LATS2 [PMID 21563821, 23345593, 35027733]; LDHA [PMID 15359738, 21563821, 23345593]; LRG1 [PMID 21563821, 23345593, 23896426].
SCO2 changes the state of LUM [PMID 21563821, 23345593, 23896426]; LYAR [PMID 15359738, 21563821, 23345593]; MT3 [PMID 12072966, 12911326, 15461142, 15755312, 15782327, 17389590 and 3 more]; MTF1 [PMID 21563821, 22057392, 23345593]; NEIL1 [PMID 20622253, 21563821, 23345593]; NEIL2 [PMID 20622253, 21563821, 23345593]; NME1 [PMID 14534351, 15359738, 21563821, 23345593]; P4HB [PMID 14534351, 15359738, 21563821, 23345593]; PARK7 [PMID 21563821, 23345593, 23792957]; PARP1 [PMID 21563821, 23033007, 23345593, 29115570]; PDIA3 [PMID 14534351, 15359738, 21563821, 23345593]; PEBP1 [PMID 15359738, 21563821, 23345593]; PFN1 [PMID 14534351, 21563821, 23345593]; PGAM1 [PMID 15359738, 21563821, 23345593]; PGK1 [PMID 15359738, 21563821, 23345593]; PGLYRP2 [PMID 21563821, 23345593, 23896426]; PKM [PMID 15359738, 21563821, 23345593]; PLAT [PMID 11681624, 21563821, 23345593]; PLG [PMID 21563821, 23345593, 23896426]; PON1 [PMID 21563821, 23345593, 23896426]; PPBP [PMID 21563821, 23345593, 23896426]; PPIA [PMID 15359738, 21563821, 23345593]; PRDX1 [PMID 14534351, 15359738, 21563821, 23345593]; PRDX2 [PMID 15359738, 21563821, 23345593]; PRDX6 [PMID 15359738, 21563821, 23345593].
SCO2 changes the state of PRL [PMID 6197504, 21563821, 23345593, 32004626]; PRLR [PMID 6197504, 21563821, 23345593]; PRNP [PMID 12482851, 12500977, 12572668, 12878182, 14519758, 14703517 and 21 more]; PSME1 [PMID 15359738, 21563821, 23345593]; PTGES3 [PMID 15359738, 21563821, 23345593]; PTK2 [PMID 16672322, 21563821, 23345593, 25542178, 25562835]; RACK1 [PMID 15359738, 21563821, 23345593]; RANBP1 [PMID 15359738, 21563821, 23345593]; RPS2 [PMID 15359738, 21563821, 23345593]; RPSA [PMID 15359738, 21563821, 23345593]; S100A13 [PMID 16262243, 16766622, 21563821, 23345593]; S100A2 [PMID 21563821, 21924240, 23345593]; S100A4 [PMID 21563821, 21924240, 23345593]; S100A8 [PMID 14534351, 21563821, 23345593]; SCO1 [PMID 16735468, 17182746, 21563821, 23345593]; SERPINA1 [PMID 21563821, 23345593, 23896426]; SERPINA3 [PMID 21563821, 23345593, 23896426]; SERPINA4 [PMID 21563821, 23345593, 23896426]; SERPINA6 [PMID 21563821, 23345593, 23896426]; SERPINA7 [PMID 21563821, 23345593, 23896426]; SERPINC1 [PMID 21563821, 23345593, 23896426]; SERPIND1 [PMID 21563821, 23345593, 23896426]; SERPINE1 [PMID 11681624, 21280128, 21563821, 23345593]; SERPINF1 [PMID 21563821, 23345593, 23896426]; SERPINF2 [PMID 21563821, 23345593, 23896426].
SCO2 changes the state of SERPING1 [PMID 21563821, 23345593, 23896426]; SF3A2 [PMID 15359738, 21563821, 23345593]; SFPQ [PMID 15359738, 21563821, 23345593]; SNCA [PMID 21563821, 22355530, 23345593]; SOD1 [PMID 10889018, 11675877, 12127151, 12237469, 12514262, 15096637 and 6 more]; SRSF1 [PMID 15359738, 21563821, 23345593]; STIP1 [PMID 15359738, 21563821, 23345593]; SYT1 [PMID 16262243, 21563821, 23345593]; TAC3 [PMID 21563821, 23345593, 23875773]; TF [PMID 14534351, 15359738, 21429825, 21563821, 21792595, 23345593 and 1 more]; TKT [PMID 15359738, 21563821, 23345593]; TNF [PMID 2107032, 21563821, 23345593]; TP53 [PMID 10334203, 11275476, 16246896, 21563821, 23345593]; TTR [PMID 17630783, 21563821, 23345593, 23896426]; TUBB [PMID 15359738, 21563821, 23345593]; UGDH [PMID 15359738, 21563821, 23345593]; VIM [PMID 14534351, 21563821, 23345593]; VTN [PMID 21563821, 23345593, 23896426]; YWHAB [PMID 15359738, 21563821, 23345593].
SCO2 controls production of Copper [PMID 21563821, 23345593].
SCO2 has its expression controlled by PIK3CA [PMID 20453058]; TP53 [PMID 13298683, 16728594, 21042727, 27634759].
SCO2 is affected by Arsenic Trioxide [PMID 30093655]; Selenium [PMID 19244175]; Vincristine [PMID 23649840]; all-trans-retinoic acid [PMID 30093655]; atrazine [PMID 22378314]; bezafibrate [PMID 22515166]; bisphenol F [PMID 34186270]; copper(II) chloride [PMID 22515166]; copper(II) sulfate [PMID 19549813]; cyclosporin A [PMID 25562108]; ethyl methanesulfonate [PMID 23649840]; hydrogen peroxide [PMID 18951874]; ivermectin [PMID 32959892]; methyl methanesulfonate [PMID 23649840]; nickel atom [PMID 25583101]; ozone [PMID 35430440]; paracetamol [PMID 25704631, 31059760]; paraquat [PMID 34097952]; reactive oxygen species [PMID 21042727]; sodium arsenite [PMID 33939924, 34032870]; theophylline [PMID 18951874]; urethane [PMID 28818685]; valproic acid [PMID 29154799].
SCO2 is in a complex with CAPRIN1.